# pyruvate to cytochrome bd terminal oxidase electron transfer (PW002087)

Organism: Escherichia coli K-12 MG1655
Source: ECMDB

## Proteins
Cytochrome bd-I ubiquinol oxidase subunit X (cydX, b4515, P56100); Cytochrome d ubiquinol oxidase subunit 1 (cydA, b0733, P0ABJ9); Cytochrome d ubiquinol oxidase subunit 2 (cydB, b0734, P0ABK2); Pyruvate dehydrogenase [cytochrome] (poxB, b0871, P07003)

## Metabolites
Acetic acid; Carbon dioxide; FAD; Heme D; Hydrogen ion; Magnesium; Oxygen; Pyruvic acid; Thiamine pyrophosphate; Ubiquinone-0; Water; ferroheme b